MNXR112739: R09308

Reaction: (S)-DNPA + H2O = (S)-Hemiketal
Mass and charge balanced.
Compounds:
- (S)-DNPA (MNXM6021; chebi:31034), C16H14O5, charge 0, SMILES CC1=C2C(=O)C3=C(C=CC=C3O)C=C2C[C@@H](CC(=O)O)O1
- H2O (WATER; mnx:WATER), H2O, charge 0, SMILES [H]O[H]
- (S)-Hemiketal (MNXM6689; chebi:81702), C16H16O6, charge 0, SMILES CC1(O)O[C@H](CC(=O)O)CC2=C1C(=O)C1=C(O)C=CC=C1C2
EC numbers: 4.2.1.-

The same reaction in each source database:
- KEGG R09308: (S)-Hemiketal <=> (S)-DNPA + H2O
- MetaCyc RXN1A0-6314: 2-((1R,3S),-1',9'-dihydroxy-1'-methyl-10'-oxo-3',4',5',10'-tetrahydro-1H-benzo[g]isochromen-3'-yl)acetate => (S)-DNPA + H2O
- ModelSEED rxn16157 (R09308): (S)-Hemiketal = H2O + (S)-DNPA
